MNXR97510: Xenobiotic transport

Reaction: edaravone (MNXM1364664) [side 1] = edaravone (MNXM1364664) [side 2]
Mass and charge balanced. Transport between compartments.
Compounds:
- edaravone (MNXM1364664; chebi:31530), C10H10N2O, charge 0, SMILES CC1=NN(C2=CC=CC=C2)C(=O)C1

The same reaction in each source database:
- BiGG DMANTIPYRINEte (Xenobiotic transport): Dmantipyrine c [cytosol] = Dmantipyrine c [extracellular]
- BiGG EX_dmantipyrine_e (Demethylated antipyrine exchange): Dmantipyrine c [model boundary] = Dmantipyrine c [extracellular]
